EC 2.5.1.95: xanthan pyruvate transferase

Class: Transferases (EC 2.-.-.-) > Transferring alkyl or aryl groups, other than methyl groups (EC 2.5.-.-) > Transferring alkyl or aryl groups, other than methyl groups (EC 2.5.1.-)
Reaction catalysed:
- beta-D-Man-(1->4)-beta-D-GlcA-(1->2)-alpha-D-Man-(1->3)-beta-D-Glc-(1->4)-alpha-D-Glc-di-trans,octa-cis-undecaprenyl diphosphate + phosphoenolpyruvate = 4,6-Me(COOH)C-beta-D-Man-(1->4)-beta-D-GlcA-(1->2)-alpha-D-Man-(1->3)-beta-D-Glc-(1->4)-alpha-D-Glc-di-trans,octa-cis-undecaprenyl diphosphate + phosphate
Rhea reactions: beta-D-Man-(1->4)-beta-D-GlcA-(1->2)-alpha-D-Man-(1->3)-beta-D-Glc-(1->4)-alpha-D-Glc-di-trans,octa-cis-undecaprenyl diphosphate + phosphoenolpyruvate = 4,6-Me(COOH)C-beta-D-Man-(1->4)-beta-D-GlcA-(1->2)-alpha-D-Man-(1->3)-beta-D-Glc-(1->4)-alpha-D-Glc-di-trans,octa-cis-undecaprenyl diphosphate + phosphate (RHEA:31503)
Comments:
- Involved in the biosynthesis of the polysaccharide xanthan.
- 30-40% of terminal mannose residues of xanthan have a 4,6-O-(1-carboxyethan-1,1-diyl) ketal group.
- It also acts on the 6-O-acetyl derivative of the inner mannose unit.
